Text mining of the figure suggests these Homo sapiens genes: KEAP1, GABPA, NFE2L2, GCLC, GCA, GMCL1, GMCL2, SLCO6A1, GSTK1, GSTA1, GSTA2, GSTA3, GSTA4, GSTA5, GSTM1, GSTM2, GSTM3, GSTM4, GSTM5, GSTO1, GSTO2, GSTP1, GSTT1, GSTT2, GSTZ1, GSTT2B, GPX1, GPX2, GPX3, GPX4, GPX5, GPX6, GPX7, GPX8, HMOX1, ATP8A2

Caption: Nrf2 response to oxidative stress. Under an oxidative environment, Keap1 releases Nrf2, which translocates from the cytoplasm to the nucleus, where it binds to the ARE sequence, activating the anti-inflammatory response elements (ARE) pathway. This pathway allows for the transcription of genes that code for the main antioxidant enzymes, which will modulate mitochondrial damage by decreasing ROS and facilitating ATP synthesis. HO-1: heme oxygenase-1. NQO1: H quinone oxidoreductase-1. GST: glutathione S-transferase. GCL: glutamate-cysteine ligase. GPx: glutathione peroxidase. This figure was created in Biorender.
Paper: Neurodegeneration in Multiple Sclerosis: The Role of Nrf2-Dependent Pathways. Paloma P. Maldonado, et al. Antioxidants (Basel). 2022 Jun;11(6):1146. PMC9219619, F2
Pathway figure: Neurodegeneration in Multiple Sclerosis: The Role of Nrf2-Dependent Pathways
